# PRKDC

Organism: Oryctolagus cuniculus
Source: iPTMnet
Note: the organism is that of the substrates

Substrates (phosphorylation sites) (1):
- HSP90AA1 (heat shock protein 90 alpha family class A member 1): T5 (UniProt); T7 (UniProt); PMID 2507541
